Organism: Bacillus subtilis 168
Source: DBTBS 4.1

Genes
Genes Synonyms Direction Genome position Function COG ID
bceR
- 3113187..3113882 COG0745TK
bceS
- 3112190..3113194 COG0642T

Operon evidence: Northern blot analysis (1.7 kb)
Reference: Cao M & Helmann JD (2002)

Promoters

No Data

Terminator

Terminator sequence Absolute position Position from stop codon Free energy [kcal/mol] Downstream of
AACATGTCATAAGCGTGTGACGAAAATGTCACATGCTTTTCTTTTTTGTTC
            >>>>>>>>>      <<<<<<<<<
3112174..3112197
-7..16
-15.9
bceS

Regulated operon: bceRS
